Organism: Polaromonas sp. (strain JS666 / ATCC BAA-500)

Sub-pathway: L-glutamate 5-semialdehyde from L-glutamate
Step 1 of 2: Glutamate 5-kinase, gene proB (Bpro_0836), UniProt Q12FA0, EC 2.7.2.11
  L-glutamate + ATP = L-glutamyl 5-phosphate + ADP [RHEA:14877]
  Location: Cytoplasm
  Function: Catalyzes the transfer of a phosphate group to glutamate to form L-glutamate 5-phosphate.
  Evidence for the pathway: by sequence model
Step 2 of 2: Gamma-glutamyl phosphate reductase, gene proA (Bpro_4584), UniProt Q122S5, EC 1.2.1.41
  L-glutamate 5-semialdehyde + phosphate + NADP(+) = L-glutamyl 5-phosphate + NADPH + H(+) [RHEA:19541]
  Location: Cytoplasm
  Function: Catalyzes the NADPH-dependent reduction of L-glutamate 5-phosphate into L-glutamate 5-semialdehyde and phosphate. The product spontaneously undergoes cyclization to form 1-pyrroline-5-carboxylate.
  Evidence for the pathway: by sequence model

Pathway: L-proline biosynthesis (amino-acid biosynthesis) in Polaromonas sp. (strain JS666 / ATCC BAA-500).
